Reaction: (5Z,8Z,11Z,14Z)-eicosatetraenoate (MNXM1107770) + Monoacylglycerol 2(homo sapiens C18:1) cytosol (MNXM147155) = Dag hs 18 1 20 4 (MNXM146138) + H2O (WATER)
Not balanced or not checked.
Compounds:
- (5Z,8Z,11Z,14Z)-eicosatetraenoate (MNXM1107770; chebi:32395), C20H31O2, charge -1, SMILES CCCCC/C=C\C/C=C\C/C=C\C/C=C\CCCC(=O)[O-]
- Monoacylglycerol 2(homo sapiens C18:1) cytosol (MNXM147155; biggM:mag_hs_18_1)
- Dag hs 18 1 20 4 (MNXM146138; biggM:dag_hs_18_1_20_4)
- H2O (WATER; mnx:WATER), H2O, charge 0, SMILES [H]O[H]

The same reaction in each source database:
- BiGG: H+ + Arachidonic acid + Monoacylglycerol 2(homo sapiens C18:1) cytosol = H2O H2O + Dag hs 18 1 20 4[c]

Names: LPS2 18 1 20 4

Source identifiers: BiGG LPS2_18_1_20_4
MetaNetX MNXR101215
